Microbial metabolism in diverse environments (KEGG pathway; reactions matched in BKMS-react) (part 8 of 11)

- 2-haloacid dehalogenase (configuration-inverting) (EC 3.8.1.10); (S)-2-haloacid dehalogenase (EC 3.8.1.2); haloacetate dehalogenase (EC 3.8.1.3); haloalkane dehalogenase (EC 3.8.1.5); (R)-2-haloacid dehalogenase (EC 3.8.1.9): monochloroacetate + H2O = glycolate + HCl
   note: natural substrates
   ids: KEGG R05287; MetaCyc DHLBXANAU-RXN; BRENDA BS141612
- carboxylesterase (EC 3.1.1.1) [Homo sapiens CES1, CES2, CES3, CES5A, OVCA2; Mus musculus Ces1c, Ces1d, Ces1e, Ces1f, Ces1, Ces3a, Ces3b, Ces5a, Ovca2; Escherichia coli K-12 frsA; Arabidopsis thaliana CXE11, CXE12, CXE13, CXE16, CXE17, CXE18, CXE1, CXE20, CXE2, CXE3, CXE4, CXE5; Bacillus subtilis subsp. subtilis str. 168 est, nap, ybfK]; arylesterase (EC 3.1.1.2) [Homo sapiens PON1, PON2, PON3; Mus musculus Pon1, Pon2, Pon3; Escherichia coli K-12 tesA]; 1,4-lactonase (EC 3.1.1.25); methylumbelliferyl-acetate deacetylase (EC 3.1.1.56) [Homo sapiens CES1, CES2, ESD]; acetylcholinesterase (EC 3.1.1.7) [Homo sapiens ACHE; Mus musculus Ache]; quorum-quenching N-acyl-homoserine lactonase (EC 3.1.1.81) [Homo sapiens PON1, PON2, PON3; Mus musculus Pon1, Pon2, Pon3]; S-formylglutathione hydrolase (EC 3.1.2.12) [Homo sapiens ESD; Mus musculus Esd; Saccharomyces cerevisiae S288C YJL068C; Escherichia coli K-12 frmB, yeiG; Arabidopsis thaliana SFGH]; alkaline phosphatase (EC 3.1.3.1) [Homo sapiens ALPP, ALPI, ALPG, ALPL; Mus musculus Iap, Alpg, Alpl; Saccharomyces cerevisiae S288C PHO8; Escherichia coli K-12 phoA; Bacillus subtilis subsp. subtilis str. 168 phoB, phoA, phoD]; glycerophosphocholine phosphodiesterase (EC 3.1.4.2) [Homo sapiens GDPD5, GPCPD1; Mus musculus Gdpd5, Gpcpd1; Saccharomyces cerevisiae S288C GDE1]; glycerophosphodiester phosphodiesterase (EC 3.1.4.46) [Escherichia coli K-12 glpQ, ugpQ; Arabidopsis thaliana GDPD1, GDPD2, GDPD3, GDPD4, GDPD5, GDPD6, GDPDL1, GDPDL3, GDPDL4, GDPDL5, GDPDL6, GDPDL7; Bacillus subtilis subsp. subtilis str. 168 glpQ, yhdW]; aryldialkylphosphatase (EC 3.1.8.1) [Homo sapiens PON1, PON3; Mus musculus Pon1, Pon3]; diisopropyl-fluorophosphatase (EC 3.1.8.2): paraoxon + H2O = diethylphosphate + 4-nitrophenol
   note: natural substrates
   ids: KEGG R05548; MetaCyc RXN-8746; SABIO-RK 5154; BRENDA BS36030
- sulfur oxygenase/reductase (EC 1.13.11.55): 4 sulfur + 4 H2O + O2 = 2 hydrogen sulfide + 2 sulfite
   note: natural substrates
   ids: KEGG R07365; MetaCyc 1.13.11.55-RXN; BRENDA BR48661
- no enzyme assigned; aryldialkylphosphatase (EC 3.1.8.1) [Homo sapiens PON1, PON3; Mus musculus Pon1, Pon3]: Aminoparathion + H2O <=> Diethylthiophosphoric acid + 4-Hydroxyaniline
   note: natural substrates
   ids: KEGG R05485; MetaCyc AMINOPARATHION-PHOSPHATASE-RXN
- alcohol dehydrogenase (NADP+) (EC 1.1.1.2) [Homo sapiens AKR1A1, AKR7A3; Mus musculus Akr1a1; Saccharomyces cerevisiae S288C ADH6, ADH7, YPR1; Escherichia coli K-12 ahr, dkgA, dkgB, gpr, yahK, yeaE, yqhD]: 6-Hydroxyhexanoic acid + NADP+ <=> Adipate semialdehyde + NADPH + H+
   note: natural substrates
   ids: KEGG R05231
-  (EC 3.1.1); 3-oxoadipate enol-lactonase (EC 3.1.1.24): 4-methyl-3-oxoadipate enol-lactone + H2O = 4-methyl-3-oxoadipate + H+
   note: 4-methyl-3-oxoadipate-enol-lactone hydrolase; natural substrates
   ids: KEGG R09226; MetaCyc RXN-10083; BRENDA BS416319
-  (EC 1.13.11): 2,2',3-Trihydroxybiphenyl + Oxygen <=> 2-Hydroxy-6-oxo-6-(2-hydroxyphenyl)-hexa-2,4-dienoate
   note: 2,2',3-trihydroxybiphenyl dioxygenase; natural substrates
   ids: KEGG R05411
- indanol dehydrogenase (EC 1.1.1.112) [Homo sapiens AKR1C1, AKR1C2]; fluoren-9-ol dehydrogenase (EC 1.1.1.256): fluoren-9-ol + NADP+ = fluoren-9-one + NADPH + H+
   note: NADH (see R05349); natural substrates
   ids: KEGG R05350; MetaCyc 9-FLUORENOL-DEHYDROGENASE-RXN; BRENDA BR22608
- indanol dehydrogenase (EC 1.1.1.112) [Homo sapiens AKR1C1, AKR1C2]; fluoren-9-ol dehydrogenase (EC 1.1.1.256): fluoren-9-ol + NAD+ = fluoren-9-one + NADH + H+
   note: NADPH (see R05350); natural substrates
   ids: KEGG R05349; MetaCyc 9-FLUORENOL-DEHYDROGENASE-RXN_WOP; BRENDA BR22608_WOP
-  (EC 1.3.1): (+)-(3S,4R)-cis-3,4-Dihydroxy-3,4-dihydrofluorene <=> 3,4-Dihydroxyfluorene + 2 H+
   note: 3,4-dihydroxy-3,4-dihydrofluorene dehydrogenase; natural substrates
   ids: KEGG R07804
-  (EC 1.13.11): 3,4-Dihydroxyfluorene + Oxygen <=> 2-Hydroxy-4-(1-oxo-1,3-dihydro-2H-inden-2-ylidene)-but-2-enoic acid
   note: 3,4-dihydroxyfluorene 4,4a-dioxygenase; natural substrates
   ids: KEGG R05410
-  (EC 1.13.11): 1,2-Dihydroxyfluorene + Oxygen <=> 2-Hydroxy-4-(2-oxo-1,3-dihydro-2H-inden-1-ylidene)but-2-enoic acid
   note: 1,2-dihydroxyfluorene 1,1a-dioxygenase; natural substrates
   ids: KEGG R05412
-  (EC 4.5.1); hexachlorocyclohexane dehydrochlorinase (EC 4.5.1.B1): gamma-pentachlorocyclohexene = 1,3,4,6-tetrachloro-1,4-cyclohexadiene + HCl
   note: natural substrates
   ids: KEGG R05387; MetaCyc LINA2-RXN; BRENDA BS417025
-  (EC 1.13.11);  (EC 1.13.11.M6): 3,6-Dichlorocatechol + Oxygen <=> 2,5-Dichloro-cis,cis-muconate
   note: chlorocatechol 1,2-dioxygenase; natural substrates
   ids: KEGG R05409; MetaCyc CHLOROCATDIOXY-RXN
- acetate kinase (EC 2.7.2.1) [Escherichia coli K-12 ackA, eutP, eutQ; Bacillus subtilis subsp. subtilis str. 168 ackA]; propionate kinase (EC 2.7.2.15) [Escherichia coli K-12 tdcD]; carbamate kinase (EC 2.7.2.2) [Escherichia coli K-12 allK]; phosphoribosylglycinamide formyltransferase 1 (EC 2.1.2.2) [Homo sapiens GART; Mus musculus Gart; Saccharomyces cerevisiae S288C ADE8; Escherichia coli K-12 purN; Arabidopsis thaliana PUR3; Bacillus subtilis subsp. subtilis str. 168 purN]: ATP + acetate = ADP + acetyl phosphate
   note: natural substrates
   ids: KEGG R00315; MetaCyc ACETATEKIN-RXN; SABIO-RK 71; BRENDA BR47820
- acetate-CoA ligase (EC 6.2.1.1) [Homo sapiens ACSS1, ACSS2, ACSS3, DIP2A; Mus musculus Acss1, Acss2, Acss3, Dip2a; Saccharomyces cerevisiae S288C ACS1, ACS2; Escherichia coli K-12 acs; Arabidopsis thaliana ACS, AAE7; Bacillus subtilis subsp. subtilis str. 168 acsA]; propionate-CoA ligase (EC 6.2.1.17) [Homo sapiens ACSS1, ACSS2, ACSM3, ACSS3; Mus musculus Acss1, Acss2, Acsm3, Acss3; Escherichia coli K-12 prpE]; 3-hydroxypropionyl-CoA synthase (EC 6.2.1.36): ATP + acetate + CoA = AMP + diphosphate + acetyl-CoA
   note: two-step reaction (see R00316+R00236); natural substrates
   ids: KEGG R00235; MetaCyc ACETATE--COA-LIGASE-RXN; SABIO-RK 179; BRENDA BR60
- acetate-CoA ligase (EC 6.2.1.1) [Homo sapiens ACSS1, ACSS2, ACSS3, DIP2A; Mus musculus Acss1, Acss2, Acss3, Dip2a; Saccharomyces cerevisiae S288C ACS1, ACS2; Escherichia coli K-12 acs; Arabidopsis thaliana ACS, AAE7; Bacillus subtilis subsp. subtilis str. 168 acsA]; acetate-CoA ligase (ADP-forming) (EC 6.2.1.13); carboxylic acid-CoA ligase (NDP-forming) (EC 6.2.1.B11): ATP + acetate + CoA = ADP + phosphate + acetyl-CoA
   note: natural substrates
   ids: KEGG R00229; MetaCyc ACETATE--COA-LIGASE-ADP-FORMING-RXN; SABIO-RK 180; BRENDA BR64
- 2-hydroxy-6-oxohepta-2,4-dienoate hydrolase (EC 3.7.1.25): 2-Hydroxy-2,4-pentadienoate + Acetate <=> 2-Hydroxy-6-keto-2,4-heptadienoate + H2O
   note: natural substrates
   ids: KEGG R05138
- rhamnulokinase (EC 2.7.1.5) [Escherichia coli K-12 rhaB; Bacillus subtilis subsp. subtilis str. 168 rhaB]: ATP + L-rhamnulose = ADP + L-rhamnulose 1-phosphate
   note: natural substrates
   ids: KEGG R03014; SABIO-RK 2864; BRENDA BR47784
- toluene dioxygenase (EC 1.14.12.11): toluene + NADH + H+ + O2 = (1S,2R)-3-methylcyclohexa-3,5-diene-1,2-diol + NAD+
   note: natural substrates
   ids: KEGG R03559; MetaCyc TOLUENE-DIOXYGENASE-RXN; BRENDA BR40532
- toluene 4-monooxygenase (EC 1.14.13.236): toluene + NADH + H+ + O2 = 4-methylphenol + NAD+ + H2O
   note: natural substrates
   ids: KEGG R05666; MetaCyc TOLUENE-4-MONOOXYGENASE-RXN; BRENDA BR52031
- toluene 2-monooxygenase (EC 1.14.13.243): toluene + NADH + H+ + O2 = 2-methylphenol + NAD+ + H2O
   note: natural substrates
   ids: KEGG R03560; MetaCyc TOLUENE-2-MONOOXYGENASE-RXN; BRENDA BR52669
-  (EC 1.14.13): Toluene + Oxygen + NADPH + H+ <=> 3-Cresol + NADP+ + H2O
   note: natural substrates
   ids: KEGG R03562
- acetylornithine transaminase (EC 2.6.1.11) [Saccharomyces cerevisiae S288C ARG8; Escherichia coli K-12 argD; Arabidopsis thaliana WIN1; Bacillus subtilis subsp. subtilis str. 168 argD]; beta-alanine—2-oxoglutarate transaminase (EC 2.6.1.120); 4-aminobutyrate-2-oxoglutarate transaminase (EC 2.6.1.19) [Homo sapiens ABAT; Mus musculus Abat; Saccharomyces cerevisiae S288C UGA1; Escherichia coli K-12 gabT, puuE; Bacillus subtilis subsp. subtilis str. 168 gabT]; alanine transaminase (EC 2.6.1.2) [Homo sapiens GPT, GPT2; Mus musculus Gpt, Gpt2; Saccharomyces cerevisiae S288C ALT1; Escherichia coli K-12 alaA, alaC; Arabidopsis thaliana ALAAT1, ALAAT2, GGAT1, GGAT2]; (S)-3-amino-2-methylpropionate transaminase (EC 2.6.1.22) [Homo sapiens ABAT; Mus musculus Abat; Bacillus subtilis subsp. subtilis str. 168 gabT]; diamine transaminase (EC 2.6.1.29) [Escherichia coli K-12 patA]; 5-aminovalerate transaminase (EC 2.6.1.48) [Escherichia coli K-12 gabT]: 4-aminobutanoate + 2-oxoglutarate = succinate semialdehyde + L-glutamate
   note: natural substrates
   ids: KEGG R01648; MetaCyc GABATRANSAM-RXN; SABIO-RK 1785; BRENDA BR47437
- beta-alanine—2-oxoglutarate transaminase (EC 2.6.1.120); 4-aminobutyrate-2-oxoglutarate transaminase (EC 2.6.1.19) [Homo sapiens ABAT; Mus musculus Abat; Saccharomyces cerevisiae S288C UGA1; Escherichia coli K-12 gabT, puuE; Bacillus subtilis subsp. subtilis str. 168 gabT]; alanine transaminase (EC 2.6.1.2) [Homo sapiens GPT, GPT2; Mus musculus Gpt, Gpt2; Saccharomyces cerevisiae S288C ALT1; Escherichia coli K-12 alaA, alaC; Arabidopsis thaliana ALAAT1, ALAAT2, GGAT1, GGAT2]; 5-aminovalerate transaminase (EC 2.6.1.48) [Escherichia coli K-12 gabT]: 5-aminopentanoate + 2-oxoglutarate = 5-oxopentanoate + L-glutamate
   note: natural substrates
   ids: KEGG R02274; MetaCyc VAGL-RXN; BRENDA BR47695
- 2-oxoacid oxidoreductase (ferredoxin) (EC 1.2.7.11); 2-oxoglutarate synthase (EC 1.2.7.3): 2-oxoglutarate + CoA + 2 oxidized ferredoxin = succinyl-CoA + CO2 + 2 reduced ferredoxin + 2 H+
   note: natural substrates, generic, protein
   ids: KEGG R01197; MetaCyc 2-OXOGLUTARATE-SYNTHASE-RXN; BRENDA BR50765
- 6-aminohexanoate aminotransferase (EC 2.6.1.116); beta-alanine—2-oxoglutarate transaminase (EC 2.6.1.120); 4-aminobutyrate-2-oxoglutarate transaminase (EC 2.6.1.19) [Homo sapiens ABAT; Mus musculus Abat; Saccharomyces cerevisiae S288C UGA1; Escherichia coli K-12 gabT, puuE; Bacillus subtilis subsp. subtilis str. 168 gabT]; alanine transaminase (EC 2.6.1.2) [Homo sapiens GPT, GPT2; Mus musculus Gpt, Gpt2; Saccharomyces cerevisiae S288C ALT1; Escherichia coli K-12 alaA, alaC; Arabidopsis thaliana ALAAT1, ALAAT2, GGAT1, GGAT2]; 5-aminovalerate transaminase (EC 2.6.1.48) [Escherichia coli K-12 gabT]: 6-aminohexanoate + 2-oxoglutarate = 6-oxohexanoate + L-glutamate
   note: natural substrates
   ids: KEGG R05507; MetaCyc R562-RXN; BRENDA BR52922
- 2-oxoglutarate dehydrogenase system (EC 1.2.1.105); oxoglutarate dehydrogenase (succinyl-transferring) (EC 1.2.4.2) [Homo sapiens OGDH, OGDHL; Mus musculus Ogdh; Saccharomyces cerevisiae S288C KGD1; Escherichia coli K-12 sucA; Bacillus subtilis subsp. subtilis str. 168 odhA]; 3-methyl-2-oxobutanoate dehydrogenase (2-methylpropanoyl-transferring) (EC 1.2.4.4) [Homo sapiens BCKDHA, BCKDHB; Mus musculus Bckdha, Bckdhb; Arabidopsis thaliana At1g21400, At5g09300, BCDH BETA1, DIN4; Bacillus subtilis subsp. subtilis str. 168 bfmBAA, bfmBAB]: 2-oxoglutarate + CoA + NAD+ = succinyl-CoA + CO2 + NADH
   note: multienzyme system: ec 1.2.4.2, ec 2.3.1.61 and ec 1.8.1.4   multi-step reaction (see R01700+R02570+R07618); This reaction sums up the three reactions that are catalyzed by the |FRAME: PWY-5084 "2-oxoglutarate dehydrogenase complex"|.; natural substrates, multi-step reaction
   ids: KEGG R08549; MetaCyc 2OXOGLUTARATEDEH-RXN; SABIO-RK 8163; BRENDA BR53166
-  (EC 1.14.11): 4-Chlorophenoxyacetate + 2-Oxoglutarate + Oxygen <=> 4-Chlorophenol + Glyoxylate + Succinate + CO2
   note: natural substrates
   ids: KEGG R05493
- no enzyme assigned; isocitrate dehydrogenase (NADP+) (EC 1.1.1.42) [Homo sapiens IDH1, IDH2; Mus musculus Idh1, Idh2; Saccharomyces cerevisiae S288C IDP2, IDP3, IDP1; Escherichia coli K-12 icd; Arabidopsis thaliana CICDH, At5g14590, ICDH; Bacillus subtilis subsp. subtilis str. 168 icd]: oxalosuccinate = 2-oxoglutarate + CO2
   note: the second step of two-step reaction (see R00267, R01899+R00268)   following after R01899; In eukaryotes, isocitrate dehydrogenase exists in two forms: an NAD(+)-linked enzyme found only in mitochondria and displaying allosteric properties, and a non-allosteric, NADP(+)-linked enzyme that is found in both mitochondria and cytoplasm.  The enzyme from some species can also use NAD(+) but much more slowly.; natural substrates
   ids: KEGG R00268; MetaCyc RXN-8642; SABIO-RK 241; BRENDA BR48779
- trimethylamine-oxide aldolase (EC 4.1.2.32): trimethylamine N-oxide = dimethylamine + formaldehyde
   note: natural substrates
   ids: KEGG R02512; MetaCyc TRIMETHYLAMINE-OXIDE-ALDOLASE-RXN; BRENDA BR363
- trans-2-enoyl-CoA reductase (NAD+) (EC 1.3.1.44); enoyl-[acyl-carrier-protein] reductase (NADH) (EC 1.3.1.9) [Saccharomyces cerevisiae S288C FAS1; Escherichia coli K-12 fabI; Arabidopsis thaliana MOD1; Bacillus subtilis subsp. subtilis str. 168 fabI]: crotonyl-CoA + NADH = butyryl-CoA + NAD+
   note: The enzyme from Euglena gracilis acts on crotonoyl-CoA and, more slowly, on trans-hex-2-enoyl-CoA and trans-oct-2-enoyl-CoA.; natural substrates
   ids: KEGG R01171; MetaCyc RXN-12558; SABIO-RK 1408; BRENDA BS258558
- ribose-5-phosphate isomerase (EC 5.3.1.6) [Homo sapiens RPIA; Mus musculus Rpia; Saccharomyces cerevisiae S288C RKI1; Escherichia coli K-12 rpiA, rpiB; Arabidopsis thaliana RPI1, RPI2, RPI3, RPI4]: D-allose 6-phosphate = D-allulose 6-phosphate
   note: allose-6-phosphate isomerase; natural substrates
   ids: KEGG R09030; BRENDA BS409128
- (2S)-[(R)-hydroxy(phenyl)methyl]succinyl-CoA dehydrogenase (EC 1.1.1.429): (2S)-[(R)-Hydroxy(phenyl)methyl]succinyl-CoA + NAD+ <=> (S)-2-Benzoylsuccinyl-CoA + NADH + H+
   note: BbsC,BbsD; natural substrates
   ids: KEGG R05575; MetaCyc RXN-905; BRENDA BR53408
- alcohol dehydrogenase (EC 1.1.1.1) [Homo sapiens ADH1A, ADH1B, ADH1C, ADH6, ADH7, ADH5; Mus musculus Adh1, Adh7, Adh5; Saccharomyces cerevisiae S288C ADH1, ADH2, ADH3, ADH4, ADH5, SFA1; Escherichia coli K-12 yiaY, adhE, adhP, eutG, frmA; Arabidopsis thaliana ADH1, At1g22430, At1g22440, At1g32780, At1g64710, At4g22110, At5g24760, At5g42250, ADH2]; indanol dehydrogenase (EC 1.1.1.112) [Homo sapiens AKR1C1, AKR1C2]; cyclopentanol dehydrogenase (EC 1.1.1.163); carbonyl reductase (NADPH) (EC 1.1.1.184) [Homo sapiens CBR1, CBR3, DHRS4; Mus musculus Cbr1, Cbr2, Cbr3, Dhrs4]; carveol dehydrogenase (EC 1.1.1.243); cyclohexanol dehydrogenase (EC 1.1.1.245); alcohol dehydrogenase [NAD(P)+] (EC 1.1.1.71) [Homo sapiens CBR1; Mus musculus Cbr1]: cyclohexanol + NAD+ = cyclohexanone + NADH + H+
   note: natural substrates
   ids: KEGG R02229; MetaCyc CYCLOHEXANOL-DEHYDROGENASE-RXN; SABIO-RK 8784; BRENDA BR29281
- 4-chlorobenzoyl-CoA dehalogenase (EC 3.8.1.7): 4-fluorobenzoyl-CoA + H2O = 4-hydroxybenzoyl-CoA + fluoride
   note: natural substrates
   ids: KEGG R08118; BRENDA BS18481
- 1,6-dihydroxycyclohexa-2,4-diene-1-carboxylate dehydrogenase (EC 1.3.1.25): 4-Fluorocyclohexadiene-cis,cis-1,2-diol-1-carboxylate + NAD+ <=> 4-Fluorocatechol + NADH + CO2 + H+
   note: natural substrates
   ids: KEGG R08113
- 4-methylphenol dehydrogenase (hydroxylating) (EC 1.17.9.1): 4-methylphenol + 4 oxidized azurin + H2O = 4-hydroxybenzaldehyde + 4 reduced azurin + 4 H+
   note: two-step reaction (see R12133+R12134)   possibly intermediates (quinone methide and 4-hydroxybenzyl alcohol); natural substrates, generic
   ids: KEGG R02675; MetaCyc 1.17.99.1-RXN; BRENDA BR40368
- formylmethanofuran-tetrahydromethanopterin N-formyltransferase (EC 2.3.1.101): formylmethanofuran + 5,6,7,8-tetrahydromethanopterin = methanofuran + 5-formyl-5,6,7,8-tetrahydromethanopterin
   note: natural substrates
   ids: KEGG R03390; MetaCyc 2.3.1.101-RXN; BRENDA BR43965
-  (EC 2.1.2); glycine hydroxymethyltransferase (EC 2.1.2.1) [Homo sapiens SHMT1, SHMT2; Mus musculus Shmt1, Shmt2; Saccharomyces cerevisiae S288C SHM2, SHM1; Escherichia coli K-12 glyA; Arabidopsis thaliana SHM4, SHM5, SHM6, SHM7, SHM1, SHM2, SHM3; Bacillus subtilis subsp. subtilis str. 168 glyA]: L-Serine + 5,6,7,8-Tetrahydromethanopterin <=> 5,10-Methylenetetrahydromethanopterin + Glycine + H2O
   note: natural substrates
   ids: KEGG R09099; MetaCyc THMPT-SER-RXN
- 1-hydroxy-2-naphthoate 1,2-dioxygenase (EC 1.13.11.38): 1-hydroxy-2-naphthoate + O2 = (3Z)-4-(2-carboxyphenyl)-2-oxobut-3-enoate
   note: PhdI; natural substrates
   ids: KEGG R03466,R07657; MetaCyc 1.13.11.38-RXN; BRENDA BR47602,BS355929
- salicylate 1-monooxygenase (EC 1.14.13.1); 1-hydroxy-2-naphthoate hydroxylase (EC 1.14.13.135): 1-hydroxy-2-naphthoate + NADH + H+ + O2 = 1,2-dihydroxynaphthalene + NAD+ + H2O + CO2
   note: natural substrates
   ids: KEGG R05632; MetaCyc RXN-12763_WOP; BRENDA BR49863_WOP
-  (EC 1.1): Anthracene-9,10-dihydrodiol <=> 9,10-Dihydroxyanthracene + 2 H+
   note: cis-9,10-dihydroanthracene-9,10-diol dehydrogenase; natural substrates
   ids: KEGG R07688
- vanillate/3-O-methylgallate O-demethylase (EC 2.1.1.341): 3-O-methylgallate + tetrahydrofolate = gallate + 5-methyltetrahydrofolate
   note: natural substrates
   ids: KEGG R09271; MetaCyc RXN-10892; BRENDA BR52054
-  (EC 1.13.11); protocatechuate 4,5-dioxygenase (EC 1.13.11.8): 3-O-Methylgallate + Oxygen <=> 2-Pyrone-4,6-dicarboxylate + Methanol
   note: natural substrates
   ids: KEGG R04280; MetaCyc METHYLGALLATE-RXN
- no enzyme assigned;  (EC 1.13.11); protocatechuate 4,5-dioxygenase (EC 1.13.11.8): 3-O-Methylgallate + Oxygen <=> 4-Carboxy-2-hydroxy-6-methoxy-6-oxohexa-2,4-dienoate
   note: 3-O-methylgallate 3,4-dioxygenase, desZ; natural substrates
   ids: KEGG R09272; MetaCyc RXN-10889
- methylenetetrahydrofolate reductase [NAD(P)H] (EC 1.5.1.20) [Saccharomyces cerevisiae S288C MET12; Bacillus subtilis subsp. subtilis str. 168 yitJ]; methylenetetrahydrofolate reductase (NADPH) (EC 1.5.1.53) [Homo sapiens MTHFR; Mus musculus Mthfr; Saccharomyces cerevisiae S288C MET13]; methylenetetrahydrofolate reductase (NADH) (EC 1.5.1.54) [Escherichia coli K-12 metF; Arabidopsis thaliana MTHFR1, MTHFR2]: 5-methyltetrahydrofolate + NADP+ = 5,10-methylenetetrahydrofolate + NADPH + H+
   note: natural substrates
   ids: KEGG R01224; MetaCyc 1.5.1.20-RXN,RXN-21991; SABIO-RK 1453; BRENDA BR36896
- methylenetetrahydrofolate reductase [NAD(P)H] (EC 1.5.1.20) [Saccharomyces cerevisiae S288C MET12; Bacillus subtilis subsp. subtilis str. 168 yitJ]; methylenetetrahydrofolate reductase (NADPH) (EC 1.5.1.53) [Homo sapiens MTHFR; Mus musculus Mthfr; Saccharomyces cerevisiae S288C MET13]; methylenetetrahydrofolate reductase (NADH) (EC 1.5.1.54) [Escherichia coli K-12 metF; Arabidopsis thaliana MTHFR1, MTHFR2]: 5-methyltetrahydrofolate + NAD+ = 5,10-methylenetetrahydrofolate + NADH + H+
   note: natural substrates
   ids: KEGG R07168; MetaCyc 1.5.1.20-RXN_WOP,RXN-22438; SABIO-RK 9210; BRENDA BR36896_WOP
- hydroxydechloroatrazine ethylaminohydrolase (EC 3.5.4.43); atrazine chlorohydrolase (EC 3.8.1.8): 2-chloro-4-amino-6-hydroxy-s-triazine + H2O = 4-amino-2,6-dihydroxy-s-triazine + HCl
   note: natural substrates
   ids: KEGG R06966; BRENDA BS383748
- benzaldehyde dehydrogenase (NAD+) (EC 1.2.1.28) [Homo sapiens ALDH1A1, ALDH1B1, ALDH3A1, ALDH3B1; Mus musculus Aldh1a1, Aldh1b1, Aldh3a1, Aldh3b1; Bacillus subtilis subsp. subtilis str. 168 yfmT]; aryl-aldehyde dehydrogenase (EC 1.2.1.29); aldehyde dehydrogenase (NAD+) (EC 1.2.1.3) [Homo sapiens ALDH1A1, ALDH1B1, ALDH3A2, ALDH3B2, ALDH7A1, ALDH9A1, ALDH2; Mus musculus Aldh1a1, Aldh1a7, Aldh1b1, Aldh3a2, Aldh3b2, Aldh3b3, Aldh7a1, Aldh9a1, Aldh2; Saccharomyces cerevisiae S288C ALD2, ALD3, HFD1; Arabidopsis thaliana ALDH22A1, ALDH2B4, ALDH2B7, ALDH2C4, ALDH3F1, ALDH3H1, ALDH3I1, ALDH7B4; Bacillus subtilis subsp. subtilis str. 168 ywdH, aldX, dhaS, aldY]; 4-hydroxybenzaldehyde dehydrogenase (NAD+) (EC 1.2.1.64) [Saccharomyces cerevisiae S288C HFD1]; salicylaldehyde dehydrogenase (EC 1.2.1.65); vanillin dehydrogenase (EC 1.2.1.67) [Bacillus subtilis subsp. subtilis str. 168 yfmT]; 4-hydroxybenzaldehyde dehydrogenase (NADP+) (EC 1.2.1.96): 4-hydroxybenzaldehyde + NAD+ + H2O = 4-hydroxybenzoate + NADH + H+
   note: natural substrates
   ids: KEGG R01293; MetaCyc HYDROXYBENZALDEHYDE-OXIDATION-NAD-RXN,RXN-13394_WOP; SABIO-RK 1508; BRENDA BR29420
- aldehyde dehydrogenase (NADP+) (EC 1.2.1.4) [Saccharomyces cerevisiae S288C ALD5, ALD6; Escherichia coli K-12 aldB]; aldehyde dehydrogenase [NAD(P)+] (EC 1.2.1.5) [Homo sapiens ALDH3A1, ALDH3B1; Mus musculus Aldh3a1, Aldh3b1; Saccharomyces cerevisiae S288C ALD4]; vanillin dehydrogenase (EC 1.2.1.67) [Bacillus subtilis subsp. subtilis str. 168 yfmT]; benzaldehyde dehydrogenase (NADP+) (EC 1.2.1.7) [Homo sapiens ALDH3A1, ALDH3B1; Mus musculus Aldh3a1, Aldh3b1]; 4-hydroxybenzaldehyde dehydrogenase (NADP+) (EC 1.2.1.96): 4-hydroxybenzaldehyde + NADP+ + H2O = 4-hydroxybenzoate + NADPH + 2 H+
   note: natural substrates
   ids: KEGG R01294; MetaCyc HYDROXYBENZALDEHYDE-OXIDATION-NADP-RXN,RXN-13394; SABIO-RK 1509; BRENDA BR51337
- haloalkane dehalogenase (EC 3.8.1.5): 1,3,4,6-tetrachloro-1,4-cyclohexadiene + H2O = 2,4,5-trichloro-2,5-cyclohexadiene-1-ol + chloride
   note: natural substrates
   ids: KEGG R05369; BRENDA BS394607
- chlorobenzene dihydrodiol dehydrogenase (EC 1.3.1.119): 3,4,6-Trichloro-cis-1,2-dihydroxycyclohexa-3,5-diene + NAD+ <=> 3,4,6-Trichlorocatechol + NADH + H+
   note: tcbB; natural substrates
   ids: KEGG R06832; MetaCyc RXN-9880
- chlorobenzene dioxygenase (EC 1.14.12.26): 1,4-Dichlorobenzene + Oxygen + NADH + H+ <=> 3,6-Dichloro-cis-1,2-dihydroxycyclohexa-3,5-diene + NAD+
   note: chlorobenzene dioxygenase; natural substrates
   ids: KEGG R05429; MetaCyc DIOXYXANFL-RXN
- no enzyme assigned: 1,4-Dichlorobenzene <=> Chlorobenzene
   note: unclear reaction; natural substrates
   ids: KEGG R06850
-  (EC 3.7.1): 4-Carboxy-2-hydroxymuconate semialdehyde + H2O <=> 4-Methylene-2-oxoglutarate + Formate
   note: natural substrates
   ids: KEGG R04488
- no enzyme assigned: 2-Oxosuberate <=> 7-Oxoheptanoic acid + CO2
   note: enzyme not yet characterized; natural substrates
   ids: KEGG R08328; MetaCyc R224-RXN
- no enzyme assigned;  (EC 2.7.1): 7-Mercaptoheptanoylthreonine + ATP <=> Coenzyme B + ADP
   note: enzyme not yet characterized; natural substrates
   ids: KEGG R08217; MetaCyc R227-RXN
-  (EC 3.1.2);  (EC 3.7.1): 2-Ketocyclohexane-1-carboxyl-CoA + H2O <=> Pimeloyl-CoA
   note: BadI; natural substrates
   ids: KEGG R05592; MetaCyc R268-RXN
-  (EC 3.7.1): 2-Hydroxy-6-oxo-6-(2-hydroxyphenoxy)-hexa-2,4-dienoate + H2O <=> 2-Hydroxymuconate + Catechol
   note: 2-hydroxy-6-oxo-6-(2-hydroxyphenoxy)-hexa-2,4-dienoate benzoylhydrolase; natural substrates
   ids: KEGG R05361; MetaCyc R605-RXN
-  (EC 1.14.14): 2,4,5-Trichlorophenol + FADH2 + Oxygen <=> 2,5-Dichloro-p-benzoquinone + FAD + H2O + Cl-
   note: chlorophenol 4-monooxygenase; natural substrates
   ids: KEGG R05447; MetaCyc RXN-10134
- 2-hydroxy-1,4-benzoquinone reductase (EC 1.6.5.7); dihydrolipoyl dehydrogenase (EC 1.8.1.4) [Homo sapiens DLD; Mus musculus Dld; Saccharomyces cerevisiae S288C LPD1; Escherichia coli K-12 lpdA; Arabidopsis thaliana LPD1, LPD2; Bacillus subtilis subsp. subtilis str. 168 pdhD, bfmBC, acoL]: 2-hydroxy-1,4-benzoquinone + NADH + H+ = hydroxyquinol + NAD+
   note: hydroxybenzoquinone reductase; natural substrates
   ids: KEGG R05399; MetaCyc 1.6.5.7-RXN; BRENDA BR29457
-  (EC 1.1): 2-Hydroxy-1,4-benzoquinone <=> p-Benzoquinone + H2O
   note: 2-hydroxy-1,4-benzoquinone 2-reductase; natural substrates
   ids: KEGG R06854
- no enzyme assigned;  (EC 2.5.1): Hydrochloric acid + Hydroquinone + Glutathione disulfide <=> Chlorohydroquinone + 2 Glutathione
   note: 2,5-dichlorohydroquinone reductive dehalogenase; LinD; natural substrates
   ids: KEGG R05267; MetaCyc RXN-12506
- L-rhamnose 1-dehydrogenase (EC 1.1.1.173); L-rhamnose 1-dehydrogenase [NAD(P)+] (EC 1.1.1.378): L-rhamnofuranose + NAD+ = L-rhamno-1,4-lactone + NADH + H+
   note: natural substrates
   ids: KEGG R03942; MetaCyc L-RHAMNOSE-1-DEHYDROGENASE-RXN,RXN-12158_WOP; BRENDA BR33656
- cis-3,4-dihydrophenanthrene-3,4-diol dehydrogenase (EC 1.3.1.49): (+)-cis-3,4-dihydrophenanthrene-3,4-diol + NAD+ = phenanthrene-3,4-diol + NADH + H+
   note: PhdE; natural substrates
   ids: KEGG R04151; MetaCyc 1.3.1.49-RXN; BRENDA BR1197
-  (EC 3.3.2): Phenanthrene-9,10-oxide + H2O <=> trans-9(S),10(S)-Dihydrodiolphenanthrene
   note: natural substrates
   ids: KEGG R05658
- no enzyme assigned: Phenanthrene-9,10-oxide <=> 9-Hydroxyphenanthrene
   note: unclear reaction; natural substrates
   ids: KEGG R07707
- no enzyme assigned: Phenanthrene-1,2-oxide <=> 1-Phenanthrol
   note: natural substrates
   ids: KEGG R05656
- enoyl-CoA hydratase (EC 4.2.1.17) [Homo sapiens HADHA, ECHS1, EHHADH; Mus musculus Hadha, Echs1, Ehhadh; Escherichia coli K-12 fadB, fadJ, paaF; Arabidopsis thaliana AIM1, ECHIA, At4g16800, MFP2; Bacillus subtilis subsp. subtilis str. 168 fadB]: 5-Carboxy-2-pentenoyl-CoA + H2O <=> (3S)-3-Hydroxyadipyl-CoA
   note: natural substrates
   ids: KEGG R06942; MetaCyc RXN-2425; BRENDA BS417838
- 2-methyleneglutarate mutase (EC 5.4.99.4): 2-Methyleneglutarate = 2-methylene-3-methylsuccinate
   note: natural substrates
   ids: KEGG R03908; MetaCyc 2-METHYLENEGLUTARATE-MUTASE-RXN; BRENDA BR251,BS368784
-  (EC 3.5.4); no enzyme assigned: N-Cyclopropylammeline + H2O <=> N-Cyclopropylammelide + Ammonia
   note: N-cyclopropylammeline deaminase; natural substrates
   ids: KEGG R06971; MetaCyc RXN-8019
- no enzyme assigned;  (EC 5.4.99): o-Hydroxylaminobenzoate <=> 3-Hydroxyanthranilate
   note: o-hydroxylaminobenzoate mutase: NbaB; natural substrates
   ids: KEGG R07730; MetaCyc RXN-8846
-  (EC 1.4): o-Hydroxylaminobenzoate + 2 H+ <=> Anthranilate + H2O
   note: o-hydroxylaminobenzoate reductase; natural substrates
   ids: KEGG R07734
- 2,4-dichlorophenol 6-monooxygenase (EC 1.14.13.20); phenol 2-monooxygenase (NADPH) (EC 1.14.13.7): 2,4-dichlorophenol + NADPH + H+ + O2 = 3,5-dichlorocatechol + NADP+ + H2O
   note: natural substrates
   ids: KEGG R03997; MetaCyc 24-DICHLOROPHENOL-6-MONOOXYGENASE-RXN; BRENDA BR40433
- no enzyme assigned; catechol 1,2-dioxygenase (EC 1.13.11.1); protocatechuate 3,4-dioxygenase (EC 1.13.11.3): 4-methylcatechol + O2 = (2Z,4Z)-3-methylhexa-2,4-dienedioate
   note: natural substrates
   ids: KEGG R05299; MetaCyc RXN-10080; SABIO-RK 4908; BRENDA BS260576
- catechol 2,3-dioxygenase (EC 1.13.11.2) [Bacillus subtilis subsp. subtilis str. 168 catE]: 4-Methylcatechol + Oxygen <=> 2-Hydroxy-5-methyl-cis,cis-muconic semialdehyde
   note: natural substrates
   ids: KEGG R05295
-  (EC 3.1.1): L-Ascorbate 6-phosphate + H2O <=> 3-Dehydro-L-gulonate 6-phosphate
   note: natural substrates
   ids: KEGG R07677; MetaCyc RXN0-5214
- nicotinate dehydrogenase (EC 1.17.1.5): nicotinate + H2O + NADP+ = 6-hydroxynicotinate + NADPH + H+
   note: natural substrates
   ids: KEGG R01720; MetaCyc RXN-7637; BRENDA BR48018
- malonyl-CoA reductase (malonate semialdehyde-forming) (EC 1.2.1.75);  (EC 1.1.1); alcohol dehydrogenase (NADP+) (EC 1.1.1.2) [Homo sapiens AKR1A1, AKR7A3; Mus musculus Akr1a1; Saccharomyces cerevisiae S288C ADH6, ADH7, YPR1; Escherichia coli K-12 ahr, dkgA, dkgB, gpr, yahK, yeaE, yqhD]; serine 3-dehydrogenase (NADP+) (EC 1.1.1.276) [Escherichia coli K-12 ydfG]; 3-hydroxypropionate dehydrogenase (NADP+) (EC 1.1.1.298) [Escherichia coli K-12 rutE, ydfG]: 3-hydroxypropanoate + NADP+ = malonate semialdehyde + NADPH + H+
   note: natural substrates
   ids: KEGG R09289; MetaCyc RXN-8974; SABIO-RK 12224; BRENDA BR49111
- propionate-CoA ligase (EC 6.2.1.17) [Homo sapiens ACSS1, ACSS2, ACSM3, ACSS3; Mus musculus Acss1, Acss2, Acsm3, Acss3; Escherichia coli K-12 prpE]; 3-hydroxypropionyl-CoA synthase (EC 6.2.1.36); 4-hydroxybutyrate-CoA ligase (AMP-forming) (EC 6.2.1.40): 3-hydroxypropanoate + ATP + CoA = 3-hydroxypropanoyl-CoA + AMP + diphosphate
   note: 3-hydroxypropionyl-CoA synthetase; natural substrates
   ids: KEGG R09286; MetaCyc RXN-9086; BRENDA BR49558
- 2-oxopent-4-enoate hydratase (EC 4.2.1.80) [Escherichia coli K-12 mhpD]: 4-hydroxy-2-oxopentanoate = 2-oxopent-4-enoate + H2O
   note: natural substrates
   ids: KEGG R02601; SABIO-RK 2507; BRENDA BS363305,BS378380
-  (EC 3.7.1): 6-Oxo-2-hydroxy-7-(4'-chlorophenyl)-3,8,8-trichloroocta-2E,4E,7E-trienoate + H2O <=> 2-(4'-Chlorophenyl)-3,3-dichloropropenoate + 2-Hydroxy-3-chloropenta-2,4-dienoate
   note: TCOA hydrolase; natural substrates
   ids: KEGG R05363
- cis-2,3-dihydrobiphenyl-2,3-diol dehydrogenase (EC 1.3.1.56): cis-2,3-Dihydro-2,3-dihydroxy-4'-chlorobiphenyl + NAD+ <=> 2,3-Dihydroxy-4'-chlorobiphenyl + NADH + H+
   note: natural substrates
   ids: KEGG R05241
-  (EC 1.13.11); protocatechuate 3,4-dioxygenase (EC 1.13.11.3): 4-sulfocatechol + O2 = 3-sulfomuconate
   note: natural substrates
   ids: KEGG R05278; MetaCyc RXN-9731; BRENDA BS288924
-  (EC 1.14.12): Toluate + Oxygen + NADH + H+ <=> cis-1,2-Dihydroxy-4-methylcyclohexa-3,5-diene-1-carboxylate + NAD+
   note: NADPH (see R05291); natural substrates
   ids: KEGG R05290
-  (EC 1.14.12): Toluate + Oxygen + NADPH + H+ <=> cis-1,2-Dihydroxy-4-methylcyclohexa-3,5-diene-1-carboxylate + NADP+
   note: NADH (see R05290); natural substrates
   ids: KEGG R05291
- alcohol dehydrogenase (EC 1.1.1.1) [Homo sapiens ADH1A, ADH1B, ADH1C, ADH6, ADH7, ADH5; Mus musculus Adh1, Adh7, Adh5; Saccharomyces cerevisiae S288C ADH1, ADH2, ADH3, ADH4, ADH5, SFA1; Escherichia coli K-12 yiaY, adhE, adhP, eutG, frmA; Arabidopsis thaliana ADH1, At1g22430, At1g22440, At1g32780, At1g64710, At4g22110, At5g24760, At5g42250, ADH2]: trans-3-Chloro-2-propene-1-ol + NAD+ <=> trans-3-Chloroallyl aldehyde + NADH + H+
   note: natural substrates
   ids: KEGG R05233
- alcohol dehydrogenase (EC 1.1.1.1) [Homo sapiens ADH1A, ADH1B, ADH1C, ADH6, ADH7, ADH5; Mus musculus Adh1, Adh7, Adh5; Saccharomyces cerevisiae S288C ADH1, ADH2, ADH3, ADH4, ADH5, SFA1; Escherichia coli K-12 yiaY, adhE, adhP, eutG, frmA; Arabidopsis thaliana ADH1, At1g22430, At1g22440, At1g32780, At1g64710, At4g22110, At5g24760, At5g42250, ADH2]: cis-3-Chloro-2-propene-1-ol + NAD+ <=> cis-3-Chloroallyl aldehyde + NADH + H+
   note: natural substrates
   ids: KEGG R05234
- 3-hydroxybenzoate 6-monooxygenase (EC 1.14.13.24): 3-hydroxybenzoate + NADH + H+ + O2 = 2,5-dihydroxybenzoate + NAD+ + H2O
   note: natural substrates
   ids: KEGG R02589; MetaCyc 3-HYDROXYBENZOATE-6-MONOOXYGENASE-RXN; SABIO-RK 2495; BRENDA BR40429
- 4-hydroxybenzoate 3-monooxygenase (EC 1.14.13.2); 3-hydroxybenzoate 4-monooxygenase (EC 1.14.13.23): 3-hydroxybenzoate + NADPH + H+ + O2 = 3,4-dihydroxybenzoate + NADP+ + H2O
   note: natural substrates
   ids: KEGG R01628; MetaCyc 3-HYDROXYBENZOATE-4-MONOOXYGENASE-RXN; BRENDA BR40430
- 1,4-lactonase (EC 3.1.1.25); dihydrocoumarin hydrolase (EC 3.1.1.35): dihydrocoumarin + H2O = melilotate
   note: natural substrates
   ids: KEGG R03692; MetaCyc DIHYDROCOUMARIN-LIPASE-RXN; BRENDA BR11716
- no enzyme assigned;  (EC 1.13.11); hydroquinone 1,2-dioxygenase (EC 1.13.11.66): 2,6-Dichlorohydroquinone + Oxygen + H2O <=> 2-Chloromaleylacetate + Hydrochloric acid
   note: 2,6-dichloro-p-hydroquinone 1,2-dioxygenase; natural substrates
   ids: KEGG R05408; MetaCyc 26DICHDIOX-RXN; BRENDA BS419842
- biphenyl-2,3-diol 1,2-dioxygenase (EC 1.13.11.39): 2,3-Dihydroxy-4'-chlorobiphenyl + Oxygen <=> 2-Hydroxy-6-oxo-6-(4'-chlorophenyl)-hexa-2,4-dienoate
   note: natural substrates
   ids: KEGG R05245; BRENDA BS375856
-  (EC 1.14.13): 3-Cresol + Oxygen + NADH + H+ <=> 3-Hydroxybenzyl alcohol + NAD+ + H2O
   note: xylenol methylhydroxylase; natural substrates
   ids: KEGG R07665; MetaCyc 3-5-XYLENOL-METHYLHYDROXYLASE-RXN
-  (EC 1.13.11): 4,6-Dichloro-3-methylcatechol + Oxygen <=> 3,5-Dichloro-2-methylmuconate
   note: 4,6-dichloro-3-methylcatechol 1,2-dioxygenase; natural substrates
   ids: KEGG R09214; MetaCyc RXN-10096
- catechol 1,2-dioxygenase (EC 1.13.11.1);  (EC 1.13.11.M6): 3-Fluorocatechol + Oxygen <=> 2-Fluoro-cis,cis-muconate
   note: natural substrates
   ids: KEGG R08114; MetaCyc RXN-10118
-  (EC 1.14.14): 2,5-Dichlorohydroquinone + FADH2 + Oxygen <=> 5-Chloro-2-hydroxy-p-benzoquinone + FAD + H2O + Cl-
   note: chlorophenol 4-monooxygenase; natural substrates
   ids: KEGG R05446; MetaCyc RXN-10135
-  (EC 1.14.12): Phthalate + Oxygen + NADH + H+ <=> Phthalate 3,4-cis-dihydrodiol + NAD+
   note: phthalate 3,4-dioxygenase; natural substrates
   ids: KEGG R09227; MetaCyc RXN-11679
- methylxanthine N1-demethylase (EC 1.14.13.178): 1-Methylxanthine + NADPH + H+ + Oxygen <=> Xanthine + NADP+ + Formaldehyde + H2O
   note: natural substrates
   ids: KEGG R07970; MetaCyc RXN-13111
-  (EC 1.13.11): 2,4,5-Trihydroxytoluene + Oxygen <=> cis,cis-2,4-Dihydroxy-5-methyl-6-oxo-2,4-hexadienoate
   note: trihydroxytoluene oxygenase; natural substrates
   ids: KEGG R09237; MetaCyc RXN-8823
-  (EC 1.13.11);  (EC 1.13.11.M6): 3,4,6-Trichlorocatechol + Oxygen <=> 2,3,5-Trichloro-cis,cis-muconate
   note: tcbC; natural substrates
   ids: KEGG R06833; MetaCyc RXN-9888
-  (EC 1.14): 4-Nitrocatechol + Oxygen + 3 H+ <=> Benzene-1,2,4-triol + Nitrite + H2O
   note: natural substrates
   ids: KEGG R05265
- catechol 2,3-dioxygenase (EC 1.13.11.2) [Bacillus subtilis subsp. subtilis str. 168 catE]: 3-Vinylcatechol + Oxygen <=> 2-Hydroxy-6-oxoocta-2,4,7-trienoate
   note: natural substrates
   ids: KEGG R05404
- naphthalene 1,2-dioxygenase (EC 1.14.12.12): 2 Acetophenone + Oxygen <=> 2 2-Hydroxyacetophenone
   note: natural substrates
   ids: KEGG R05427
-  (EC 1.14.12): o-Toluate + Oxygen + NADH + H+ <=> 1,2-Dihydroxy-6-methylcyclohexa-3,5-dienecarboxylate + NAD+
   note: toluate dioxygenase; natural substrates
   ids: KEGG R05428
-  (EC 1.14.12): Fluoren-9-one + Oxygen + 2 NADH <=> 3,4-Dihydroxy-3,4-dihydro-9-fluorenone + 2 NAD+
   note: 9-fluorenone dioxygenase   NADPH (see R05436); natural substrates
   ids: KEGG R05435
-  (EC 1.14.12): Fluoren-9-one + Oxygen + 2 NADPH <=> 3,4-Dihydroxy-3,4-dihydro-9-fluorenone + 2 NADP+
   note: 9-fluorenone dioxygenase   NADH (see R05435); natural substrates
   ids: KEGG R05436
-  (EC 1.13.11): Phenanthrene-3,4-diol + Oxygen <=> 2-Hydroxy-2H-benzo[h]chromene-2-carboxylate
   note: PhdF; natural substrates
   ids: KEGG R05650
-  (EC 1.14.12): m-Methylbenzoate + NADH + Oxygen + H+ <=> 1,6-Dihydroxy-5-methylcyclohexa-2,4-dienecarboxylate + NAD+
   note: toluate dioxygenase; natural substrates
   ids: KEGG R05665
-  (EC 1.14): Bisphenol A + NADH + H+ + Oxygen <=> 1,2-Bis(4-hydroxyphenyl)-2-propanol + NAD+ + H2O
   note: bisphenol A hydroxylase B; natural substrates
   ids: KEGG R06883
-  (EC 1.14.13): Bisphenol A + NADH + H+ + Oxygen <=> 2,2-Bis(4-hydroxyphenyl)-1-propanol + NAD+ + H2O
   note: bisphenol A hydroxylase A; natural substrates
   ids: KEGG R06884
-  (EC 1.3): 4,4'-Dihydroxy-alpha-methylstilbene + Oxygen <=> 4-Hydroxybenzaldehyde + 4'-Hydroxyacetophenone
   note: 4,4'-dihydroxy-alpha-methylstilbene dioxygenase; natural substrates
   ids: KEGG R06886
-  (EC 1.14): 2,2-Bis(4-hydroxyphenyl)-1-propanol + NADH + H+ + Oxygen <=> 2,3-Bis(4-hydroxyphenyl)-1,2-propanediol + NAD+ + H2O
   note: 2,2-bis(4-hydroxyphenyl)-1-propanol hydroxylase; natural substrates
   ids: KEGG R06888
- no enzyme assigned: 2-Naphthoic acid + FADH2 + Oxygen <=> 1-Hydroxy-2-naphthoate + FAD + H2O
   note: 2-naphthoate oxygenase; natural substrates
   ids: KEGG R06902
-  (EC 1.13): 1,2-Dihydroxy-8-methylnaphthalene + Oxygen <=> 2-Hydroxy-8-methylchromene-2-carboxylate
   note: 1,2-dihydroxy-8-methylnaphthalene dioxygenase; natural substrates
   ids: KEGG R06911